Relations of Homo sapiens MFNG in INOH, through Pathway Commons
The pairs below are inferred automatically from reactions and complexes. Any citations are for those, not for the pair itself. Where INOH names a whole class, such as kinases, every member is listed, tested or not.

MFNG changes the state of NOTCH1 [PMID 9187150, 9207795, 10935626, 10935637, 12464310, 14986688 and 1 more]; NOTCH2 [PMID 9187150, 9207795, 10935626, 10935637, 11346656, 12464310 and 2 more]; NOTCH3 [PMID 9187150, 9207795, 10935626, 10935637, 12464310, 14986688 and 1 more]; NOTCH4 [PMID 9187150, 9207795, 10935626, 10935637, 12464310, 14986688 and 1 more].